Pathway figure: Signalling pathways activated by chemokine receptors
Paper: HIV persistence: Chemokines and their signalling pathways. Vanessa A. Evans, et al. Cytokine Growth Factor Rev. ;23(0):151-157. PMC4062707, F2
Candidate Homo sapiens genes, from OCR of the figure and alias matching: CDC42, RAC1, RHOA, SRC, PAK1, ROCK1, AKT1, MTOR, JUN

Caption: Signalling pathways activated by chemokine receptors. The binding of both gp120 to CXCR4 and exogenous chemokines to their respective chemokine receptors is associated with signalling by (A) cdc42/RAC1/RhoA (yellow); (B) phosphoinositide-3 kinase (PI3K; blue/green); and (C) phospholipase (PLC; blue). These pathways can mediate HIV replication via modification of post entry events such as (1) reverse transcription; (2) migration of the reverse transcriptase and pre-integration complex to the perinuclear region; and (3) nuclear entry. After nuclear entry, (4) the full length linear DNA may be integrated or form 2-long terminal repeat circles, a virologically dead end product. The RhoA pathway has been shown to modify cofilin activation and actin depolymerisation, which enhances nuclear localisation in chemokine treated cells. The PI3K and PLC pathways, via nuclear factors such as nuclear factor-kappa B (NF-κB) and nuclear factor of activated T cells (NFAT), mediate cellular functions, such as cell survival and chemotaxis, and can also activate viral transcription. These pathways may potentially have a role in enhancing the efficiency of HIV integration in resting CD4+ T cells.
